Curated chemical-gene interactions, Comparative Toxicogenomics Database
Organism: Rattus norvegicus

The compound results in increased phosphorylation of protein:
- Mapk1, Mapk3, Rela (PMID 37888945)

Interactions in context:
- AGT protein results in increased abundance of the compound (PMID 19109942)
- Hydralazine affects the reaction [AGT protein results in increased abundance of the compound] (PMID 19109942)
- Losartan inhibits the reaction [AGT protein results in increased abundance of the compound] (PMID 19109942)
- [CGP 42112A binds to and results in increased activity of AGTR2 protein] which results in increased abundance of the compound (PMID 16003179)
- [MK 6892 binds to and results in increased activity of HCAR2 protein] which results in decreased abundance of the compound (PMID 20184326)
- [Niacin analog binds to and results in increased activity of HCAR2 protein] which results in decreased abundance of the compound (PMID 19309152)
- [Niacin binds to and results in increased activity of HCAR2 protein] which results in decreased abundance of the compound (PMID 17804224)
- [ortho-Aminobenzoates analog binds to and results in increased activity of HCAR2 protein] which results in decreased abundance of the compound (PMID 19309152)
- [Pyrazoles binds to and results in increased activity of HCAR2 protein] which results in decreased abundance of the compound (PMID 17804224)
- cilostamide inhibits the reaction [INS1 protein inhibits the reaction [Epinephrine results in increased transport of the compound]] (PMID 15172182)
- Cytochalasin B inhibits the reaction [INS1 protein inhibits the reaction [Epinephrine results in increased transport of the compound]] (PMID 15172182)
- hydroxy-2-naphthalenyl-methyl phosphonic acid trisacetoxymethylester inhibits the reaction [INS1 protein inhibits the reaction [Epinephrine results in increased transport of the compound]] (PMID 15172182)
- INS1 protein inhibits the reaction [Epinephrine results in increased transport of the compound] (PMID 15172182)
- Wortmannin inhibits the reaction [INS1 protein inhibits the reaction [Epinephrine results in increased transport of the compound]] (PMID 15172182)
- icariin inhibits the reaction [the compound results in increased phosphorylation of MAPK1 protein] (PMID 37888945)
- icariin inhibits the reaction [the compound results in increased phosphorylation of MAPK3 protein] (PMID 37888945)
- [pirinixic acid binds to and results in increased activity of PPARA protein] inhibits the reaction [Dietary Fats results in increased abundance of the compound] (PMID 19403437)
- icariin inhibits the reaction [the compound results in increased phosphorylation of RELA protein] (PMID 37888945)
- TRIB3 protein affects the abundance of the compound (PMID 21190014)

Effects on cell and tissue processes:
- [Ozone results in increased cellular lipid metabolic process] which results in increased abundance of the compound, in Serum (PMID 35737395)
- [[Epinephrine co-treated with Glucose] results in increased fatty acid catabolic process] which results in increased secretion of the compound, in Adipose Tissue (PMID 11319642)
- [Epinephrine results in increased fatty acid catabolic process] which results in increased secretion of the compound, in Adipose Tissue (PMID 11319642)
- [Glucose results in decreased fatty acid catabolic process] which results in decreased secretion of the compound, in Adipose Tissue (PMID 11319642)
- Sodium Glutamate inhibits the reaction [[[Epinephrine co-treated with Glucose] results in increased fatty acid catabolic process] which results in increased secretion of the compound], in Adipose Tissue (PMID 11319642)
- Sodium Glutamate inhibits the reaction [[Epinephrine results in increased fatty acid catabolic process] which results in increased secretion of the compound], in Adipose Tissue (PMID 11319642)
- [Sodium Glutamate results in decreased fatty acid catabolic process] which results in decreased abundance of the compound, in Plasma (PMID 11319642)
- [Sodium Glutamate results in decreased fatty acid catabolic process] which results in decreased secretion of the compound, in Adipose Tissue (PMID 11319642)
- [bisphenol A results in decreased fatty acid homeostasis] which results in increased abundance of the compound, in Serum (PMID 32339907)
- [Sulpiride results in decreased fatty acid homeostasis] which results in increased abundance of the compound, in Serum (PMID 29551354)
- [3,4,5,3',4'-pentachlorobiphenyl affects fatty acid metabolic process] which results in decreased abundance of the compound, in Serum (PMID 34848246)
- AHR protein affects the reaction [[3,4,5,3',4'-pentachlorobiphenyl affects fatty acid metabolic process] which results in decreased abundance of the compound], in Serum (PMID 34848246)
- Arbutin inhibits the reaction [[Isoproterenol affects fatty acid metabolic process] which results in increased abundance of the compound], in Heart (PMID 32757845)
- Arbutin inhibits the reaction [[Isoproterenol affects fatty acid metabolic process] which results in increased abundance of the compound], in Liver (PMID 32757845)
- [bisphenol A affects fatty acid metabolic process] which results in increased abundance of the compound, in Serum (PMID 34165232, 35504408)
- [bisphenol A affects fatty acid metabolic process] which results in increased abundance of the compound, in Viscera, Adipose Tissue (PMID 35504408)
- bisphenol A promotes the reaction [[NG-Nitroarginine Methyl Ester affects fatty acid metabolic process] which results in increased abundance of the compound], in Kidney (PMID 37718616)
- corilagin inhibits the reaction [[Doxorubicin affects fatty acid metabolic process] which results in increased abundance of the compound], in Serum (PMID 34605098)
- [[Dietary Fats co-treated with Fructose] affects fatty acid metabolic process] which results in increased abundance of the compound, in Serum (PMID 32547146)
- [[Dietary Fats co-treated with Sucrose] affects fatty acid metabolic process] which results in increased abundance of the compound, in Serum (PMID 39986364)
- [[Dietary Fats co-treated with Sucrose] affects fatty acid metabolic process] which results in increased abundance of the compound, in Liver (PMID 39746502)
- [diisononyl 1,2-cyclohexanedicarboxylic acid affects fatty acid metabolic process] which results in decreased abundance of the compound, in Mammary Glands, Animal (PMID 35861430)
- Diosgenin inhibits the reaction [[Streptozocin affects fatty acid metabolic process] which results in increased abundance of the compound], in Plasma (PMID 35305976)
- Diosgenin inhibits the reaction [[Streptozocin affects fatty acid metabolic process] which results in increased abundance of the compound], in Aorta (PMID 35305976)
- diphenyldiselenide inhibits the reaction [[Streptozocin affects fatty acid metabolic process] which results in increased abundance of the compound], in Serum (PMID 33639173)
- [Doxorubicin affects fatty acid metabolic process] which results in increased abundance of the compound, in Serum (PMID 34605098)
- [Ethanol affects fatty acid metabolic process] which results in increased abundance of the compound, in Fetus, Serum (PMID 34470993)
- gamma-sitosterol inhibits the reaction [[[Dietary Fats co-treated with Sucrose] affects fatty acid metabolic process] which results in increased abundance of the compound], in Serum (PMID 39986364)
- [Isoproterenol affects fatty acid metabolic process] which results in increased abundance of the compound, in Plasma (PMID 33242989)
- [Isoproterenol affects fatty acid metabolic process] which results in increased abundance of the compound, in Heart (PMID 32757845, 33242989)
- [Isoproterenol affects fatty acid metabolic process] which results in increased abundance of the compound, in Liver (PMID 32757845)
- kukoamine B inhibits the reaction [[[Dietary Fats co-treated with Fructose] affects fatty acid metabolic process] which results in increased abundance of the compound], in Serum (PMID 32547146)
- [Letrozole affects fatty acid metabolic process] which results in increased abundance of the compound, in Plasma (PMID 33359182)
- lithospermate B inhibits the reaction [[bisphenol A affects fatty acid metabolic process] which results in increased abundance of the compound], in Serum (PMID 34165232)
- Metformin inhibits the reaction [[[Dietary Fats co-treated with Sucrose] affects fatty acid metabolic process] which results in increased abundance of the compound], in Serum (PMID 39986364)
- Metformin inhibits the reaction [[[Dietary Fats co-treated with Sucrose] affects fatty acid metabolic process] which results in increased abundance of the compound], in Liver (PMID 39746502)
- [Monocrotophos affects fatty acid metabolic process] which results in increased abundance of the compound, in Plasma (PMID 32207356)
- [NG-Nitroarginine Methyl Ester affects fatty acid metabolic process] which results in increased abundance of the compound, in Kidney (PMID 37718616)
- nuciferine inhibits the reaction [[Streptozocin affects fatty acid metabolic process] which results in increased abundance of the compound], in Plasma (PMID 33817209)
- nuciferine inhibits the reaction [[Streptozocin affects fatty acid metabolic process] which results in increased abundance of the compound], in Liver (PMID 33817209)
- oxymatrine inhibits the reaction [[[Dietary Fats co-treated with Sucrose] affects fatty acid metabolic process] which results in increased abundance of the compound], in Liver (PMID 39746502)
- Spironolactone inhibits the reaction [[Letrozole affects fatty acid metabolic process] which results in increased abundance of the compound], in Plasma (PMID 33359182)
- [Streptozocin affects fatty acid metabolic process] which results in increased abundance of the compound, in Serum (PMID 33639173)
- [Streptozocin affects fatty acid metabolic process] which results in increased abundance of the compound, in Plasma (PMID 33817209, 35305976)
- [Streptozocin affects fatty acid metabolic process] which results in increased abundance of the compound, in Aorta (PMID 35305976)
- [Streptozocin affects fatty acid metabolic process] which results in increased abundance of the compound, in Liver (PMID 33817209)
- zingiberene inhibits the reaction [[Isoproterenol affects fatty acid metabolic process] which results in increased abundance of the compound], in Plasma (PMID 33242989)
- zingiberene inhibits the reaction [[Isoproterenol affects fatty acid metabolic process] which results in increased abundance of the compound], in Heart (PMID 33242989)
- Silybin inhibits the reaction [[Zidovudine affects lipid biosynthetic process] which results in increased abundance of the compound], in Serum (PMID 25586000)
- [Zidovudine affects lipid biosynthetic process] which results in increased abundance of the compound, in Serum (PMID 25586000)
- Allopurinol inhibits the reaction [[Fructose results in decreased lipid homeostasis] which results in increased abundance of the compound], in Serum (PMID 24491314)
- Allopurinol inhibits the reaction [[Streptozocin results in decreased lipid homeostasis] which results in increased abundance of the compound], in Serum (PMID 23647015)
- Allopurinol inhibits the reaction [[Streptozocin results in decreased lipid homeostasis] which results in increased abundance of the compound], in Liver (PMID 23647015)
- [Arsenic results in decreased lipid homeostasis] which results in increased abundance of the compound, in Mitochondria, Liver (PMID 24295472)
- Ascorbic Acid inhibits the reaction [[Arsenic results in decreased lipid homeostasis] which results in increased abundance of the compound], in Mitochondria, Liver (PMID 24295472)
- diallyl trisulfide inhibits the reaction [[Arsenic results in decreased lipid homeostasis] which results in increased abundance of the compound], in Mitochondria, Liver (PMID 24295472)
- [Dietary Fats results in decreased lipid homeostasis] which results in increased abundance of the compound, in Blood (PMID 24450870)
- [Fructose results in decreased lipid homeostasis] which results in increased abundance of the compound, in Serum (PMID 24491314)
- Quercetin inhibits the reaction [[Fructose results in decreased lipid homeostasis] which results in increased abundance of the compound], in Serum (PMID 24491314)
- Quercetin inhibits the reaction [[Streptozocin results in decreased lipid homeostasis] which results in increased abundance of the compound], in Serum (PMID 23647015)
- Quercetin inhibits the reaction [[Streptozocin results in decreased lipid homeostasis] which results in increased abundance of the compound], in Liver (PMID 23647015)
- [Quercetin results in increased lipid homeostasis] which results in decreased abundance of the compound, in Serum (PMID 18551111)
- [Streptozocin results in decreased lipid homeostasis] which results in increased abundance of the compound, in Serum (PMID 23647015)
- [Streptozocin results in decreased lipid homeostasis] which results in increased abundance of the compound, in Liver (PMID 23647015)
- [1,2-bis(2,4,6-tribromophenoxy)ethane affects lipid metabolic process] which affects the abundance of the compound, in Serum (PMID 38969211)
- [Carnitine affects lipid metabolic process] which results in decreased abundance of the compound, in Serum (PMID 25669660)
- [[Cholesterol, Dietary co-treated with Cholic Acid] affects lipid metabolic process] which results in increased abundance of the compound, in Plasma (PMID 33845646)
- zingerone inhibits the reaction [[[Cholesterol, Dietary co-treated with Cholic Acid] affects lipid metabolic process] which results in increased abundance of the compound], in Plasma (PMID 33845646)
- [Dietary Fats results in increased negative regulation of triglyceride catabolic process] which results in decreased abundance of the compound, in Intra-Abdominal Fat, Adipocytes, White (PMID 28572628)
- [chiglitazar affects regulation of lipid metabolic process] which affects the abundance of the compound, in Plasma (PMID 16751799)
- [chiglitazar affects regulation of lipid metabolic process] which results in decreased abundance of the compound, in Muscles (PMID 16751799)

Compound: Fatty Acids, Nonesterified (MeSH D005230)
